MNXR122829: RXN-9451.c

Reaction: S-adenosyl-L-homocysteine (MNXM1102167) + H(+) (MNXM1) + N-Acetyl-O-demethylpuromycin (MNXM63535) = N-acetyl-N6,O-didemethylpuromycin (MNXM12358) + S-adenosyl-L-methionine (MNXM1363767)
Mass and charge balanced.
Compounds:
- S-adenosyl-L-homocysteine (MNXM1102167; chebi:57856), C14H20N6O5S, charge 0, SMILES NC1=NC=NC2=C1N=CN2[C@@H]1O[C@H](CSCC[C@H]([NH3+])C(=O)[O-])[C@@H](O)[C@H]1O
- H(+) (MNXM1; mnx:PROTON), H, charge 1, SMILES [H+]
- N-Acetyl-O-demethylpuromycin (MNXM63535; keggC:C07031), C23H29N7O6, charge 0, SMILES CC(=O)N[C@@H](CC1=CC=C(O)C=C1)C(=O)N[C@H]1[C@@H](O)[C@H](N2C=NC3=C2N=CN=C3N(C)C)O[C@@H]1CO
- N-acetyl-N6,O-didemethylpuromycin (MNXM12358; metacycM:CPD-10083), C22H27N7O6, charge 0, SMILES CNC1=NC=NC2=C1N=CN2C1O[C@H](CO)C(NC(=O)C(CC2=CC=C(O)C=C2)NC(C)=O)[C@H]1O
- S-adenosyl-L-methionine (MNXM1363767; chebi:59789), C15H23N6O5S, charge 1, SMILES C[S+](CC[C@H]([NH3+])C(=O)[O-])C[C@H]1O[C@@H](N2C=NC3=C2N=CN=C3N)[C@H](O)[C@@H]1O

The same reaction in each source database:
- MetaCyc RXN-9451: S-adenosyl-L-methionine + N-acetyl-N6,O-didemethylpuromycin => H+ + N-acetyl-O-demethylpuromycin + S-adenosyl-L-homocysteine
- ModelSEED rxn25581 (RXN-9451.c): S-Adenosyl-L-methionine + N-acetyl-N6,O-didemethylpuromycin = S-Adenosyl-homocysteine + H+ + N-Acetyl-O-demethylpuromycin
